Reaction: (S)-eriodictyol (MNXM1326) + Reduced flavin (MNXM728242) + O2 (MNXM735438) = Flavin (MNXM729101) + (2S)-dihydrotricetin (MNXM739729) + H2O (WATER)
Not balanced or not checked.
Compounds:
- (S)-eriodictyol (MNXM1326; chebi:28412), C15H12O6, charge 0, SMILES O=C1C[C@@H](C2=CC(O)=C(O)C=C2)OC2=C1C(O)=CC(O)=C2
- Reduced flavin (MNXM728242; seedM:cpd21035), C12H11N4O2*, charge 0, SMILES [*]N1C2=CC(C)=C(C)C=C2NC2C(=O)NC(=O)N=C21
- O2 (MNXM735438; chebi:15379), O2, charge 0, SMILES O=O
- Flavin (MNXM729101; seedM:cpd11630), C12H9N4O2*, charge 0, SMILES [*]N1C2=CC(C)=C(C)C=C2N=C2C(=O)NC(=O)N=C21
- (2S)-dihydrotricetin (MNXM739729; chebi:48026), C15H12O7, charge 0, SMILES O=C1C[C@@H](C2=CC(O)=C(O)C(O)=C2)OC2=C1C(O)=CC(O)=C2
- H2O (WATER; mnx:WATER), H2O, charge 0, SMILES [H]O[H]

The same reaction in each source database:
- ModelSEED: O2 + Eriodictyol + Reduced flavin = H2O + H+ + Dihydrotricetin + Flavin

Names: eriodictyol 5'-hydroxylase

Source identifiers: ModelSEED rxn43803
MetaNetX MNXR185379
